Caption: Schematic illustration depicting cross-talk of autophagy process and NF-κB (Relish) pathway in response to pathogens in T. molitor. The intracellular Gram-positive bacterium, Listeria monocytogenes is recognized by PGRP-LE and the signaling cascade activates the NF-κB transcription factor, Relish. Subsequently, Relish regulates activation of autophagy by direct or indirect stimulation of nucleation step in hemocytes and AMP production in fat body. In addition, the Atg genes related to the nucleation (TmVPS34), recycling (TmAtg9), and elongation and recycling (TmAtg5 and TmAtg8) were significantly regulated by silencing of TmRelish in hemocytes.
Paper: Autophagy in Tenebrio molitor Immunity: Conserved Antimicrobial Functions in Insect Defenses. Yong Hun Jo, et al. Front Immunol. 2021;12:667664. PMC8202003, F4
Pathway figure: Autophagy in Tenebrio molitor Immunity: Conserved Antimicrobial Functions in Insect Defenses
